Albendazole (cpd01227) in ModelSEED biochemistry

formula C12H15N3O2S, charge 0, mass 265.0; SMILES CCCSc1ccc2[nH]c(NC(=O)OC)nc2c1; InChIKey HXHWSAZORRCQMX-UHFFFAOYSA-N

Synonyms: (5-(propylthio)-1H-benzimidazol-2-yl)carbamic acid methyl ester; 5-(propylthio)-2-carbomethoxyaminobenzimidazole; Albenza; Eskazole; O-methyl N-(5-(propylthio)-2-benzimidazolyl)carbamate; Proftril; Valbazen; Zentel

KEGG C01779; MetaCyc ALBENDAZOLE; ChEBI 16664

Consumed in:
- NADPH + O2 + H+ + Albendazole => H2O + NADP + Albendazole S-oxide (rxn02635, EC 1.14.13.32)
- O2 + Albendazole + Reduced flavin <=> H2O + H+ + Albendazole S-oxide + Flavin (rxn44518, EC 1.14.14.73)
- O2 + Albendazole + Reduced flavin <=> H2O + H+ + Flavin + hydroxyalbendazole (rxn46177, EC 1.14.14.74)
- O2 + Albendazole + reduced [NADPH--hemoprotein reductase] <=> H2O + H+ + Albendazole S-oxide + oxidized [NADPH--hemoprotein reductase] (rxn53990)
- O2 + Albendazole + reduced [NADPH--hemoprotein reductase] <=> H2O + H+ + hydroxyalbendazole + oxidized [NADPH--hemoprotein reductase] (rxn54068)